D-Methionine Drug Metabolism Action Pathway (PW145518)

Organism: Homo sapiens
Category: Drug Action

Compounds and other labels in the diagram
D-Methionine